Regulated entity: ALS2
Type: protein
Organism: Homo sapiens
Identifier: Q96Q42
Protein name: Alsin

Curated causal relations that act on it:
1. RAC1 (Ras-related C3 botulinum toxin substrate 1) up-regulates the activity of ALS2 by binding.
  Evidence (PMID 30485418; Homo sapiens, HeLa cell): Thus, in our system, activeRac1 may recruit ALS2 only at the very early stage ofmacropinocytosis including membrane ruffles, suggest-ing that ALS2 is retained by some other mechanismsuntil Rab conversion.
2. RAB7A (Ras-related protein Rab-7a) down-regulates the activity of ALS2 by binding.
  Evidence (PMID 30485418; Homo sapiens, HeLa cell): The absence of active Rab7 prolongs ALS2presence and Rab5 activation on macropinosomes, indicating that activeRab7 is necessary for Rab5 inactivation through ALS2 dissociation and playskey roles in the Rab switch on macropinosomes. Taken together, active Rab7is necessary for Rab5 down-regulation through ALS2dissociation, thereby acting as a central component inthe Rab5-to-Rab7 switch in macropinocytosis